S-adenosyl-L-methionine biosynthesis in Bacteroides thetaiotaomicron (strain ATCC 29148 / DSM 2079 / JCM 5827 / CCUG 10774 / NCTC 10582 / VPI-5482 / E50)

Class: Amino-acid biosynthesis

Sub-pathway: S-adenosyl-L-methionine from L-methionine
Step 1 of 1: S-adenosylmethionine synthase, gene metK (BT_3219), UniProt Q8A2T6, EC 2.5.1.6
  L-methionine + ATP + H2O = S-adenosyl-L-methionine + phosphate + diphosphate [RHEA:21080]
  Cofactors: Mg(2+), K(+)
  Location: Cytoplasm
  Evidence for the pathway: by sequence model
